TRKA activation by NGF

Organism: Homo sapiens
Source: Reactome R-HSA-187042; GO: neurotrophin TRK receptor signaling pathway (GO:0048011)

Parent pathway: Activation of TRKA receptors

Neurotrophin functions are mediated by binding of the secreted neurotrophin homodimers to their common neurotrophin receptor p75NTR, and to their cognate tropomyosin related kinase (TRK) receptor. NGF binds to TRKA, BDNF and NT4 bind to TRKB, NT3 binds to TRKC. A tri-molecular signalling complex (NGF-p75NTR-TRKA) might also be possible.
References, PMID: 1315923, 1844238

Steps in order:

Step 1. beta-NGF dimer binds to TrkA receptor
Neurotrophin dimer binding to TRK receptors causes receptor dimerization. Although the dissociation constants of NGF for TRK and p75NTR are very similar, the binding kinetics are quite different: NGF associates with and dissociates from p75NTR much more rapidly than from TRKA. p75NTR regulates the affinity and specificity of TRK receptor activation by neurotrophins is regulated. Its presence is required to observe high affinity binding to TRK receptors, since it increases the rate of neurotrophin association with TRK proteins. The major ligand binding domain in TRK receptors is the membrane-proximal Ig-C2-like domain (named Ig2 domain or domain 5), although other regions in in the TRK extracellular domains are also important for ligand binding.
The N termini of neurotrophins are important in controlling binding specificity, and the structure of this region is reorganized upon binding to a TRK receptor. In some neurons, TRK receptors are localized to intracellular vesicles in the absence of signals. Electrical activity, cAMP, and Ca2+ stimulate TRK insertion into the cell surface by exocytosis of cytoplasmic membrane vesicles containing TRK. At axon terminals, TRK receptors undergo ligand-dependent endocytosis upon ligand binding. The internalized neurotrophin-TRK complex is then sorted and enters either recycling or retrograde transport pathways.
Inputs: NTRK1 [plasma membrane] + mature beta-NGF homodimer [extracellular region]
Outputs: beta-NGF dimer:TrkA receptor [plasma membrane]
Where:
  mature beta-NGF homodimer = complex of 2 NGF
  beta-NGF dimer:TrkA receptor = complex of NTRK1, mature beta-NGF homodimer
References, PMID: 10490030, 1849459, 1850549
Follows, from another pathway: pro-beta-NGF homodimer transits to the golgi apparatus (in NGF processing)
Next: step 2

Step 2. The bound receptor dimerizes
The binding of neurotrotrophin to TrkA receptors induce their dimerization to form receptor homodimers.
Inputs: NTRK1 + beta-NGF dimer:TrkA receptor
Outputs: beta-NGF dimer:TrkA receptor dimer
Location: plasma membrane
Where:
  beta-NGF dimer:TrkA receptor dimer = complex of NTRK1, beta-NGF dimer:TrkA receptor
References, PMID: 10490030, 1849459
Next: step 3

Step 3. TrkA receptor autophosphorylates
NGF binding induces a conformational change in TRKA, which entails the activation of the receptor kinase domain. TRK receptor activation results in phosphorylation of several of ten evolutionary conserved tyrosines present in the cytoplasmic domain of each receptor. Phosphorylation of the three tyrosines in the activation loop of the kinase domain (Y670, Y674, and Y675 in TRKA) enhances tyrosine kinase activity. Phosphorylation of TRKA Y490 and Y785 creates docking sites for proteins containing SH2 or PTB domains: Y490 is the docking site for SHC, FRS2 and IRS1/2, Y785 interacts with PLC-gamma-1. Three other tyrosine residues are important for signalling but it is not clear how. It is possible that they play a structural role in the receptor. Therefore, full activity of TRKA receptor requires eight tyrosine residues.
Human TRKA comes in two isoforms, named TRKA- I (790 a.a long) and TRKA- II (796 a.a. long). The tyrosine phosphorylation site numbering refers to TRKA- I. The site numbering in TRK-II is equal to TRK- I numbering + 6 (that is: Y490 in TRK- I corresponds to Y496 in TRK- II, and so on).The same modifications occur at the homologous sites of rat TrkA, which also comes in the two isoforms I and II.
Inputs: beta-NGF dimer:TrkA receptor dimer [plasma membrane] + 10 ATP [cytosol]
Outputs: 10 ADP [cytosol] + Activated TrkA receptor complex [plasma membrane]
Enzyme or catalyst: beta-NGF dimer:TrkA receptor dimer [plasma membrane], transmembrane receptor protein tyrosine kinase activity (active unit: NTRK1) (EC 2.7.10.1)
Where:
  Activated TrkA receptor complex = complex of 2 p-5Y-NTRK1, beta-NGF homodimer
  p-5Y-NTRK1: with O4'-phospho-L-tyrosine at 496, O4'-phospho-L-tyrosine at 676, O4'-phospho-L-tyrosine at 680, O4'-phospho-L-tyrosine at 681, O4'-phospho-L-tyrosine at 791
  beta-NGF homodimer = complex of 2 NGF
Next: step 4
Leads on, in another pathway, to: Active TRKA binds IRS1/2 (in PI3K/AKT activation); Binding of PLCG1 to active TrkA receptor (in PLC-gamma1 signalling); ARMS:Crk complex binds to active TrkA receptor (in ARMS-mediated activation); TRKA recruits RIT and RIN (in Signalling to p38 via RIT and RIN); STAT3 activation (in Signalling to STAT3); Signalling to RAS; SHC binds to the activated TrkA receptor (in Signalling to RAS); Formation of clathrin-coated vesicle (in Retrograde neurotrophin signalling)

Step 4. Activated TrkA receptor internalizes to endosomes
TRKA at the plasma membrane typically results in rapid endocytosis and subsequent passage of the receptors through a network of endosomal compartments (Harrington et al, 2011; Wu et al, 2001).
Inputs: Activated TrkA receptor complex [plasma membrane]
Outputs: Activated TrkA receptor complex [endosome membrane]
References, PMID: 21816277, 11466412
Leads on, in another pathway, to: FRS2 binds to active TrkA receptor (in Frs2-mediated activation)

Participating genes (2): NGF, NTRK1